Reaction: H2O + 2-Aminobenzoyl-KQRSSKQ-N-(2,4-dinitrophenyl)ethylenediamine <-> SSKQ-N-(2,4-dinitrophenyl)ethylenediamine + 2-Aminobenzoyl-KQR (SABIO-RK)

Homo sapiens: Serine endopeptidases (EC 3.4.21), KLK6 (Q92876). Source: Substrate specificity of human kallikrein 6: salt and glycosaminoglycan activation effects (PMID 16321973).
  - H2O + 2-Aminobenzoyl-KQRSSKQ-N-(2,4-dinitrophenyl)ethylenediamine => SSKQ-N-(2,4-dinitrophenyl)ethylenediamine + 2-Aminobenzoyl-KQR; recombinant; pH 7.5, 37 °C; concentration(unknown compound) 7.5e-09 to 1.5e-08 M, concentration(2-Aminobenzoyl-KQRSSKQ-N-(2,4-dinitrophenyl)ethylenediamine) 1e-07 to 1e-05 M, Km(2-Aminobenzoyl-KQRSSKQ-N-(2,4-dinitrophenyl)ethylenediamine) 5.7e-06 M, kcat/Km(2-Aminobenzoyl-KQRSSKQ-N-(2,4-dinitrophenyl)ethylenediamine) 2.228e+06 M^-1 s^-1, kcat 12.7 s^-1
  - H2O + 2-Aminobenzoyl-KQRSSKQ-N-(2,4-dinitrophenyl)ethylenediamine => SSKQ-N-(2,4-dinitrophenyl)ethylenediamine + 2-Aminobenzoyl-KQR; recombinant; pH 9, 37 °C; concentration(unknown compound) 7.5e-09 to 1.5e-08 M, Km(2-Aminobenzoyl-KQRSSKQ-N-(2,4-dinitrophenyl)ethylenediamine) 2.4e-06 M, kcat/Km(2-Aminobenzoyl-KQRSSKQ-N-(2,4-dinitrophenyl)ethylenediamine) 3.33e+05 M^-1 s^-1, kcat 0.8 s^-1, concentration(2-Aminobenzoyl-KQRSSKQ-N-(2,4-dinitrophenyl)ethylenediamine) 1e-07 to 1e-05 M